Protein and chemotherapy profiling of extracellular vesicles harvested from therapeutic induced senescent triple negative breast cancer cells
PMC5668881
